BAY-439
Type: synthetic organic

Targets:
1. PLA2-G5 [PLA2G5] (inhibitor, binding; pKd 6.7; human)
2. PLA2-G5 [PLA2G5] (inhibitor, inhibition; pIC50 8.1; human)